# BetI regulon

Organism: Serratia proteamaculans 568
Source: RegPrecise 3
Regulator type: Transcription factor
Regulation mode: repressor
Size: 4 genes in 2 operons
Method: comparative genomics reconstruction; positions are relative to the first gene's start codon

Regulated operons:
- betT. Site: TTGATTGAACGTTCAATAAA at -308 (score 7). Genes: betT (Spro_1512): choline transporter of high affinity.
- betI-betB-betA. Site: TTTATTGAACGTTCAATCAA at -124 (score 7). Genes: betI (Spro_1513): transcriptional regulator of glycine betaine synthesis; betB (Spro_1514): betaine aldehyde dehydrogenase, NAD-dependent; betA (Spro_1515): choline dehydrogenase.

Biological process: Glycine betaine synthesis
Effector: Choline
Regulator family: TetR
Regulator locus tag: Spro_1513
Regulog: BetI - Enterobacteriales
